EC 3.5.4.33: tRNA(adenine(34)) deaminase

Class: Hydrolases (EC 3.-.-.-) > Acting on carbon-nitrogen bonds, other than peptide bonds (EC 3.5.-.-) > In cyclic amidines (EC 3.5.4.-)
Reaction catalysed:
- adenosine(34) in tRNA + H2O + H(+) = inosine(34) in tRNA + NH4(+)
Rhea reactions: adenosine(34) in tRNA + H2O + H(+) = inosine(34) in tRNA + NH4(+) (RHEA:43168)
Comments:
- The enzyme is involved in editing of tRNA.
Cofactors recorded on its proteins: Zn(2+) (33)

Swiss-Prot proteins (35 in 33 organisms):
- Agrobacterium fabrum (strain C58 / ATCC 33970) (Agrobacterium tumefaciens (strain C58)): tadA (A9CK16)
- Aquifex aeolicus (strain VF5): tadA (O67050)
- Arabidopsis thaliana (Mouse-ear cress): TAD2 (Q6IDB6), TAD3 (F4KH86), TADA (Q9S7I0)
- Bacillus subtilis (strain 168): tadA (P21335)
- Bos taurus (Bovine): DEADC1 (Q5E9J7)
- Buchnera aphidicola subsp. Acyrthosiphon pisum (strain APS) (Acyrthosiphon pisum symbiotic bacterium): tadA (P57343)
- Buchnera aphidicola subsp. Baizongia pistaciae (strain Bp): tadA (Q89AM8)
- Buchnera aphidicola subsp. Schizaphis graminum (strain Sg): tadA (Q8K9R4)
- Danio rerio (Zebrafish) (Brachydanio rerio): adat2 (Q5RIV4)
- Escherichia coli (strain K12): tadA (P68398)
- Escherichia coli O157:H7: tadA (Q8XA44)
- Escherichia coli O6:H1 (strain CFT073 / ATCC 700928 / UPEC): tadA (Q8FF24)
- Haemophilus influenzae (strain ATCC 51907 / DSM 11121 / KW20 / Rd): tadA (P44931)
- Homo sapiens (Human): ADAT2 (Q7Z6V5)
- Mus musculus (Mouse): Adat2 (Q6P6J0)
- Rickettsia bellii (strain RML369-C): tadA (Q1RGK7)
- Rickettsia conorii (strain ATCC VR-613 / Malish 7): tadA (Q92G39)
- Rickettsia felis (strain ATCC VR-1525 / URRWXCal2) (Rickettsia azadi): tadA (Q4UJW9)
- Rickettsia prowazekii (strain Madrid E): tadA (Q9ZCC6)
- Rickettsia typhi (strain ATCC VR-144 / Wilmington): tadA (Q68Y02)
- Saccharomyces cerevisiae (strain ATCC 204508 / S288c) (Baker's yeast): TAD2 (P47058)
- Salmonella typhi: tadA (Q8XGY4)
- Salmonella typhimurium (strain LT2 / SGSC1412 / ATCC 700720): tadA (Q7CQ08)
- Schizosaccharomyces pombe (strain 972 / ATCC 24843) (Fission yeast): tad2 (O94642)
- Shigella flexneri: tadA (P68397)
- Staphylococcus aureus (strain Mu50 / ATCC 700699): tadA (Q99W51)
- Streptococcus pyogenes serotype M1: tadA (P68999)
- Streptococcus pyogenes serotype M18 (strain MGAS8232): tadA (Q8P2R7)
- Streptococcus pyogenes serotype M3 (strain ATCC BAA-595 / MGAS315): tadA (P0DA20)
- Streptococcus pyogenes serotype M3 (strain SSI-1): tadA (P0DA21)
- Streptococcus pyogenes serotype M6 (strain ATCC BAA-946 / MGAS10394): tadA (Q5XE14)
- Xenopus laevis (African clawed frog): adat2 (Q4V7V8)
- Xenopus tropicalis (Western clawed frog) (Silurana tropicalis): adat2 (Q0P4H0)
